A logical model

Compartments: extracellular; cytosol

Species
- Le: symbol S_7; in extracellular; fixed. extracellular lactose at high concentrations
- Ge: symbol S_8; in extracellular; fixed. extracellular glucose
- Lem: symbol S_11; in extracellular; fixed. extracellular lactose at medium concentrations
- M: symbol S_1; in cytosol; initial 0; levels 0-1. lac mRNA
- Lm: symbol S_2; in cytosol; initial 0; levels 0-1. internal lactose in medium levels
- Am: symbol S_3; in cytosol; initial 0; levels 0-1. allolactose at medium concentrations
- L: symbol S_4; in cytosol; initial 0; levels 0-1. internal lactose at high concentrations
- A: symbol S_5; in cytosol; initial 0; levels 0-1. allolactose at high concentrations
- B: symbol S_6; in cytosol; initial 0; levels 0-1. lac b-galactosidase Gene Name: lacZ UniProt ID: P00722 Gene ID: 945006
- P: symbol S_9; in cytosol; initial 0; levels 0-1. lac permease Gene: lacY UniProt ID: P02920 Gene ID: ID: 949083
- Rm: symbol S_10; in cytosol; initial 0; levels 0-1. lac operon repressor protein at medium concentrations Gene Name: lacI UniProt ID: P03023 Gene ID: 945007
- R: symbol S_12; in cytosol; initial 0; levels 0-1. Gene Name: lacI lac operon repressor protein at high concentrations UniProt ID: P03023 Gene ID: 945007
- C: symbol S_13; in cytosol; initial 0; levels 0-1. CAP (also known as CRP: cAMP receptor protein) Gene Name: crp UniProt ID: P0ACJ8 Gene ID: 947867

Logical rules
- M: level 1 if S_13 = 1 and not (S_10 = 1 or S_12 = 1); otherwise 0
   inputs: R (inhibits), C (activates), Rm (inhibits)
   The lac repressor, at high and medium levels, inhibits transcription of the lac operon. CAP upregulates lac mRNA expression.
- Lm: level 1 if S_7 = 1 and not (S_8 = 1) or S_11 = 1 and S_9 = 1 and not (S_8 = 1); otherwise 0
   inputs: Le (activates), Lem (activates), P (activates), Ge (inhibits)
   Lac permease, with the presence of extracellular lactose at a medium concentration, leads to the presence of internal lactose. The presence of extracelllular glucose inhibits the uptake of lactose into the cell. Extracellular lactose at a high concentration is able to enter the cell via diffusion or through the basal value of permeases in the cell membrane (not modeled).
- Am: level 1 if S_2 = 1 or S_4 = 1; otherwise 0
   inputs: L (activates), Lm (activates)
   Internal lactose, at medium or high concentrations, is needed for the formation of allolactose. The conversion of lactose to allolactose is being preformed by a basal level of beta-galactosidase proteins, not shown in this model.
- L: level 1 if S_7 = 1 and S_9 = 1 and not (S_8 = 1); otherwise 0
   inputs: Le (activates), P (activates), Ge (inhibits)
   The presence of extracellular glucose inhibits the uptake of lactose into the cell. Lac permease, with the presence of extracellular lactose, leads to the presence of internal lactose.
- A: level 1 if S_4 = 1 and S_6 = 1; otherwise 0
   inputs: L (activates), B (activates)
   Internal lactose combined with beta-galactosidase produces allolactose.
- B: level 1 if S_1 = 1; otherwise 0
   inputs: M (activates)
   Translation of the lac mRNA later gives rise to b-galactosidase.
- P: level 1 if S_1 = 1; otherwise 0
   inputs: M (activates)
   Translation of the lac mRNA later gives rise to lac permease.
- Rm: level 1 if S_12 = 1 or not (S_3 = 1 or S_12 = 1 or S_5 = 1); otherwise 0
   inputs: Am (inhibits), R (activates), A (inhibits)
   The lac repressor is active at least at medium levels unless inhibited by allolactose (at high and medium concentrations) or if the lac repressor is already on.
- R: level 1 if not (S_5 = 1 or S_3 = 1); otherwise 0
   inputs: Am (inhibits), A (inhibits)
   The lac repressor is active unless inhibited by allolactose (at high and medium concentrations).
- C: level 1 if not (S_8 = 1); otherwise 0
   inputs: Ge (inhibits)
   Extracellular glucose prevents the formation of CAP.

This is Lac Operon (SBML model, repository sybila/biodivine-boolean-models).

Publication: PMID 21563979

Our model includes the two main glucose control mechanisms of catabolite repression and inducer exclusion. We show that this Boolean model is capable of predicting the ON and OFF steady states and bistability. Further, we present a reduced model which shows that lac mRNA and lactose form the core of the lac operon, and that this reduced model exhibits the same dynamics.